MNXR123781: reaction in the MetaNetX namespace

Reaction: (7S,8S)-epoxy-resolvin + H2O = resolvin D1
Mass and charge balanced.
EC numbers: 3.3.2

The same reaction in each source database:
- MetaCyc RXN66-515: (7S,8S)-epoxy-resolvin + H2O => resolvin D1
- ModelSEED rxn43304: H2O + 7,8-epoxy-17S-hydroxy-docosahexaenoate = Resolvin D1
